Organism: Brachybacterium faecium DSM 4810
Source: RegPrecise 3
Regulator type: Transcription factor
Regulation mode: repressor
Size: 3 genes in 1 operons
Method: comparative genomics reconstruction; positions are relative to the first gene's start codon

Regulated operons:
Operon SCO2752-SCO2751-SCO2750
  Site: CTGGACAAGCGCTTGCCCGA at -116 (score 5.5)
  SCO2752 (Bfae_29090): Predicted glucose-fructose oxidoreductase
  SCO2751 (Bfae_29080): Conserved hypothetical protein, potentially related to sugar utilization
  SCO2750 (Bfae_29070): Predicted sugar phosphate isomerases/epimerase

Regulon: Arth_2426 regulon
Biological process: Sugar utilization
Regulator family: LacI
Regulator locus tag: Bfae_28980
Regulog: Arth_2426 - Micrococcineae
